Compound: D-Isoleucine
KEGG compound C06418
Also called: (2R,3R)-2-Amino-3-methylvaleric acid

Properties:
  Formula: C6H13NO2
  Exact mass: 131.0946
  Mol weight: 131.17

Classification:
  Compounds with biological roles > Peptides > Amino acids > Other amino acids

Cross-references:
  CAS: 443-79-8
  PubChem: 8653
  PDB-CCD: DIL[PDBj]
  NIKKAJI: J44.438C
